EC 2.1.1.348: mRNA m(6)A methyltransferase

Class: Transferases (EC 2.-.-.-) > Transferring one-carbon groups (EC 2.1.-.-) > Methyltransferases (EC 2.1.1.-)
Reaction catalysed:
- an adenosine in mRNA + S-adenosyl-L-methionine = an N(6)-methyladenosine in mRNA + S-adenosyl-L-homocysteine + H(+)
Rhea reactions: an adenosine in mRNA + S-adenosyl-L-methionine = an N(6)-methyladenosine in mRNA + S-adenosyl-L-homocysteine + H(+) (RHEA:55584)
Comments:
- This enzyme, found in eukaryotes, methylates adenines in mRNA with the consensus sequence RRACH.
Cofactors recorded on its proteins: Fe(2+) (5), Fe(3+) (1)
Pathways recorded on its proteins:
- Amino-acid degradation; L-phenylalanine degradation; acetoacetate and fumarate from L-phenylalanine (6)

Swiss-Prot proteins (24 in 17 organisms):
- Arabidopsis thaliana (Mouse-ear cress): MTA (O82486)
- Bos taurus (Bovine): HPD (Q5EA20)
- Caenorhabditis briggsae: mett-10 (Q61J97)
- Caenorhabditis elegans: mett-10 (Q09357)
- Cryphonectria parasitica (strain ATCC 38755 / EP155): MTA1 (A0A9P5CQV5)
- Danio rerio (Zebrafish) (Brachydanio rerio): hpda (Q6TGZ5), mettl16 (Q6DC64), mettl3 (F1R777)
- Drosophila melanogaster (Fruit fly): Mettl3 (Q9VCE6)
- Gallus gallus (Chicken): METTL16 (Q5ZIA0)
- Homo sapiens (Human): HPD (P32754), METTL16 (Q86W50), METTL3 (Q86U44), TMT1A (Q9H8H3)
- Medicago truncatula (Barrel medic) (Medicago tribuloides): MtrDRAFT_AC148918g15v1 (Q2HVD6)
- Mus musculus (Mouse): Hpd (P49429), Mettl16 (Q9CQG2), Mettl3 (Q8C3P7)
- Oryza sativa subsp. japonica (Rice): Os02g0672600 (Q6EU10)
- Pyricularia oryzae (strain 70-15 / ATCC MYA-4617 / FGSC 8958) (Rice blast fungus) (Magnaporthe oryzae): MTA1 (G4MSY9)
- Rattus norvegicus (Rat): Hpd (P32755)
- Saccharomyces cerevisiae (strain ATCC 204508 / S288c) (Baker's yeast): IME4 (P41833)
- Sus scrofa (Pig): HPD (Q02110)
- Xenopus laevis (African clawed frog): mettl16 (Q6GR37)
